# Gamma-aminobutyraldehyde dehydrogenase (ydcW, b1444, UniProt P77674); also called 1-pyrroline dehydrogenase, 4-aminobutanal dehydrogenase, ABALDH

Organism: Escherichia coli K-12 MG1655
EC: 1.2.1.19, 1.2.1.-
General function: Involved in aminobutyraldehyde dehydrogenase activity
Specific function: Catalyzes the oxidation of 1-pyrroline, which is spontaneously formed from 4-aminobutanal, leading to 4- aminobutanoate (GABA). Can also oxidize n-alkyl medium-chain aldehydes, but with a lower catalytic efficiency

## Metabolites
4-Aminobutyraldehyde; gamma-Aminobutyric acid; Hydrogen ion; NAD; NADH; Water

## Gene Ontology
Function: aminobutyraldehyde dehydrogenase activity; binding; catalytic activity; NAD or NADH binding; nucleotide binding; oxidoreductase activity; oxidoreductase activity, acting on the aldehyde or oxo group of donors; oxidoreductase activity, acting on the aldehyde or oxo group of donors, NAD or NADP as acceptor
Process: cellular amino acid and derivative metabolic process; cellular amino acid derivative metabolic process; cellular biogenic amine metabolic process; cellular metabolic process; metabolic process; oxidation reduction; polyamine catabolic process; polyamine metabolic process; putrescine catabolic process

## References
PMID 9097039, PMID 9278503, PMID 15381418, PMID 16738553, PMID 16023116